difructose-dianhydride-III synthase
KEGG ortholog K25596
EC: 4.2.1.178
